Organism: Clostridium acetobutylicum (strain ATCC 824 / DSM 792 / JCM 1419 / IAM 19013 / LMG 5710 / NBRC 13948 / NRRL B-527 / VKM B-1787 / 2291 / W)

Sub-pathway: D-glyceraldehyde 3-phosphate and glycerone phosphate from D-glucose
Step 2 of 4: Glucose-6-phosphate isomerase, gene pgi (CA_C2680), UniProt Q97FP8, EC 5.3.1.9
  alpha-D-glucose 6-phosphate = beta-D-fructose 6-phosphate [RHEA:11816]
  Location: Cytoplasm
  Function: Catalyzes the reversible isomerization of glucose-6-phosphate to fructose-6-phosphate.
  Evidence for the pathway: by sequence model
Step 3 of 4: ATP-dependent 6-phosphofructokinase, gene pfkA (CA_C0517), UniProt O08308, EC 2.7.1.11
  beta-D-fructose 6-phosphate + ATP = beta-D-fructose 1,6-bisphosphate + ADP + H(+) [RHEA:16109]
  Cofactors: Mg(2+)
  Regulation: Allosterically activated by ADP and other diphosphonucleosides, and allosterically inhibited by phosphoenolpyruvate.
  Location: Cytoplasm
  Function: Catalyzes the phosphorylation of D-fructose 6-phosphate to fructose 1,6-bisphosphate by ATP, the first committing step of glycolysis.
  Evidence for the pathway: by sequence model
Step 4 of 4: Fructose-bisphosphate aldolase class 1, gene fda (CA_P0064), UniProt Q97TN4, EC 4.1.2.13
  beta-D-fructose 1,6-bisphosphate = D-glyceraldehyde 3-phosphate + dihydroxyacetone phosphate [RHEA:14729]
  Evidence for the pathway: by sequence model

Sub-pathway: D-glyceraldehyde 3-phosphate from glycerone phosphate
Step 1 of 1: Triosephosphate isomerase, gene tpiA (CA_C0711), UniProt O52633, EC 5.3.1.1
  D-glyceraldehyde 3-phosphate = dihydroxyacetone phosphate [RHEA:18585]
  Location: Cytoplasm
  Function: Involved in the gluconeogenesis. Catalyzes stereospecifically the conversion of dihydroxyacetone phosphate (DHAP) to D-glyceraldehyde-3-phosphate (G3P).
  Evidence for the pathway: by sequence model

Sub-pathway: pyruvate from D-glyceraldehyde 3-phosphate
Step 1 of 5: Glyceraldehyde-3-phosphate dehydrogenase, gene gap (CA_C0709), UniProt O52631, EC 1.2.1.12
  D-glyceraldehyde 3-phosphate + phosphate + NAD(+) = (2R)-3-phospho-glyceroyl phosphate + NADH + H(+) [RHEA:10300]
  Location: Cytoplasm
  Evidence for the pathway: curator inference
Step 2 of 5: Phosphoglycerate kinase, gene pgk (CA_C0710), UniProt O52632, EC 2.7.2.3
  (2R)-3-phosphoglycerate + ATP = (2R)-3-phospho-glyceroyl phosphate + ADP [RHEA:14801]
  Location: Cytoplasm
Step 3 of 5: 2,3-bisphosphoglycerate-dependent phosphoglycerate mutase, gene gpmA (CA_C2741), UniProt Q97FJ6, EC 5.4.2.11
  (2R)-2-phosphoglycerate = (2R)-3-phosphoglycerate [RHEA:15901]
  Evidence for the pathway: by sequence model
Step 3 of 5: 2,3-bisphosphoglycerate-independent phosphoglycerate mutase, gene gpmI (CA_C0712), UniProt Q97L53, EC 5.4.2.12
  (2R)-2-phosphoglycerate = (2R)-3-phosphoglycerate [RHEA:15901]
  Cofactors: Mn(2+)
  Function: Catalyzes the interconversion of 2-phosphoglycerate and 3-phosphoglycerate.
  Evidence for the pathway: by sequence model
Step 4 of 5: Enolase, gene eno (CA_C0713), UniProt Q97L52, EC 4.2.1.11
  (2R)-2-phosphoglycerate = phosphoenolpyruvate + H2O [RHEA:10164]
  Cofactors: Mg(2+)
  Location: Cytoplasm. Secreted. Cell surface
  Evidence for the pathway: by sequence model
Step 5 of 5: Pyruvate kinase, gene pyk (CA_C0518), UniProt O08309, EC 2.7.1.40
  pyruvate + ATP = phosphoenolpyruvate + ADP + H(+) [RHEA:18157]
  Cofactors: Mg(2+), K(+)

Pathway: glycolysis (carbohydrate degradation) in Clostridium acetobutylicum (strain ATCC 824 / DSM 792 / JCM 1419 / IAM 19013 / LMG 5710 / NBRC 13948 / NRRL B-527 / VKM B-1787 / 2291 / W).
